NDE1 (SGD:S000004753)
GO-CAM causal activity model. Organism: Saccharomyces cerevisiae S288C.

Annotated activities:
- NDE1 has NADH dehydrogenase activity [PMID 9696750]
- NDE1 acts in pyruvate fermentation to ethanol [PMID 9696750]
- NDE1 acts in regulation of apoptotic process [PMID 31668496]
Other statements:
- NDE1 (located in mitochondrial membrane) [PMID 31668496]
- NDE1 (located in mitochondrion) [PMID 9696750]